NAD(+) biosynthesis in Staphylococcus aureus (strain Mu3 / ATCC 700698)

Class: Cofactor biosynthesis

Sub-pathway: deamido-NAD(+) from nicotinate D-ribonucleotide
Step 1 of 1: Probable nicotinate-nucleotide adenylyltransferase, gene nadD (SAHV_1581), UniProt A7X2Z9, EC 2.7.7.18
  nicotinate beta-D-ribonucleotide + ATP + H(+) = deamido-NAD(+) + diphosphate [RHEA:22860]
  Function: Catalyzes the reversible adenylation of nicotinate mononucleotide (NaMN) to nicotinic acid adenine dinucleotide (NaAD).
  Evidence for the pathway: by sequence model

Sub-pathway: NAD(+) from deamido-NAD(+) (ammonia route)
Step 1 of 1: NH(3)-dependent NAD(+) synthetase, gene nadE (SAHV_1897), UniProt A7X442, EC 6.3.1.5
  deamido-NAD(+) + NH4(+) + ATP = AMP + diphosphate + NAD(+) + H(+) [RHEA:21188]
  Function: Catalyzes the ATP-dependent amidation of deamido-NAD to form NAD. Uses ammonia as a nitrogen source.
  Evidence for the pathway: by sequence model
